Reaction: NADH (MNXM10) + a (2E)-10-methylundec-2-enoyl-[acp] (MNXM1133776) + H(+) (MNXM1) = an 10-methylundecanoyl-[acp] (MNXM1133778) + NAD(+) (MNXM8)
Mass and charge balanced.
Compounds:
- NADH (MNXM10; chebi:57945), C21H27N7O14P2, charge -2, SMILES NC(=O)C1=CN([C@@H]2O[C@H](COP(=O)([O-])OP(=O)([O-])OC[C@H]3O[C@@H](N4C=NC5=C4N=CN=C5N)[C@H](O)[C@@H]3O)[C@@H](O)[C@H]2O)C=CC1
- a (2E)-10-methylundec-2-enoyl-[acp] (MNXM1133776; metacycM:10-Methyl-Undec-2-enoyl-ACPs), C26H45N3O9PS*2, charge -1, SMILES [*]N[C@@H](COP(=O)([O-])OCC(C)(C)[C@@H](O)C(=O)NCCC(=O)NCCSC(=O)/C=C/CCCCCCC(C)C)C([*])=O
- H(+) (MNXM1; mnx:PROTON), H, charge 1, SMILES [H+]
- an 10-methylundecanoyl-[acp] (MNXM1133778; metacycM:10-Methylundecanoyl-ACPs), C26H47N3O9PS*2, charge -1, SMILES [*]N[C@@H](COP(=O)([O-])OCC(C)(C)[C@@H](O)C(=O)NCCC(=O)NCCSC(=O)CCCCCCCCC(C)C)C([*])=O
- NAD(+) (MNXM8; chebi:57540), C21H26N7O14P2, charge -1, SMILES NC(=O)C1=CC=C[N+]([C@@H]2O[C@H](COP(=O)([O-])OP(=O)([O-])OC[C@H]3O[C@@H](N4C=NC5=C4N=CN=C5N)[C@H](O)[C@@H]3O)[C@@H](O)[C@H]2O)=C1

The same reaction in each source database:
- MetaCyc: an 10-methylundecanoyl-[acp] + NAD+ <= a (2E)-10-methylundec-2-enoyl-[acp] + NADH + H+

Names: enoyl-[acyl-carrier-protein] reductase (NADH)
EC numbers: 1.3.1.9 (enoyl-[acyl-carrier-protein] reductase (NADH))
Source identifiers: MetaCyc RXN-21693
MetaNetX MNXR193339
